EC 3.4.24.83: anthrax lethal factor endopeptidase (BRENDA) (part 5 of 5)
Reaction: Preferred amino acids around the cleavage site can be denoted BBBBxHx-/-H, in which B denotes Arg or Lys, H denotes a hydrophobic amino acid, and x is any amino acid. The only known protein substrates are mitogen-activated protein (MAP) kinase kinases

Application:
- diagnostics (the anthrax lethal toxin neutralization assay (TNA) measures the ability of antibodies to neutralize the cytotoxicity of anthrax lethal toxin rather than quantifying total antibody through a conjugated species-specific secondary antibody. TNA may provide a more relevant immunological measure, as it quantitates functional antibodies only rather than total protective antigen-binding antibodies. In this study, TNA data are generated in several different laboratories to measure the immune responses in rabbits, nonhuman primates, and humans. A collaborative study is conducted in which 108 samples from the three species are analyzed in seven independent laboratories. This study demonstrates that the TNA is a panspecies assay that can be performed in several different laboratories with a high degree of quantitative agreement and precision); Bacillus anthracis [Omland 2008]
- diagnostics (the development, performance characteristics and validation using human serum of a robust and rugged format of the LTx neutralization activity (TNA) assay is reported and its application in evaluating immune serum from humans, Rhesus macaques and rabbits. This format uses standardized and characterized reagents in conjunction with customized interpretive software and a novel mathematical algorithm to calculate and extrapolate multiple reportable values, in addition to ED50, with high specificity, analytical sensitivity, accuracy and precision. This LTx neutralization activity (TNA) assay format is proposed as a unifying platform technology); Bacillus anthracis [Barson 2008]
- medicine (administration of lethal factor proteases early in the infection inhibits dissemination of vegetative bacteria to the organs in the first 32 h following infection. Neutralizing antibodies against edema factor also inhibit bacterial dissemination with similar efficacy); Bacillus anthracis [Moayeri 2013]
- medicine (anthrax lethal factor is a specific biomarker of active infection by Bacillus anthracis); Bacillus anthracis [Kuklenyik 2011]
- medicine (anthrax toxin entry and activity differs among immune cells. Macrophages, dendritic cells, and B cells display higher activity of a of fusion protein of the anthrax toxin lethal factor N-terminal domain LFn, residues 1-254, with beta-lactamase, i.e. LFnBLA, than CD4+ and CD8+ T cells in both spleen cell suspension and the purified samples of individual cell types. Expression of anthrax toxin receptor CMG2 is higher in CD4+ and CD8+ T cells, which is not correlated to the intracellular LFnBLA activity); Bacillus anthracis [Hu 2009]
- medicine (blood borne lethal toxin is a novel therapeutic target for combating anthrax); Bacillus anthracis [Vuyisich 2012]
- medicine (engineered lethal anthrax toxin prevents tumor growth by inhibiting angiogenesis (10 nmol/l engineered protective antigen + 5.5 nmol/l lethal factor)); Bacillus anthracis [Alfano 2009]
- medicine (in a murine model of intoxication, lethal factor causes the dose-dependent disruption of intestinal epithelial integrity, characterized by mucosal erosion, ulceration, and bleeding. The pathology correlates with a blockade of intestinal crypt cell proliferation, accompanied by marked apoptosis in the villus tips. Treated mice nearly uniformly develop systemic infections with commensal enteric organisms within 72 hours of administration. Intestinal pathology depends upon lethal factor proteolytic activity and is partially attenuated by co-administration of broad spectrum antibiotics); Bacillus anthracis [Sun 2012]
- medicine (inducing strong mucosal and systemic immune responses against both anthrax toxins and bacilli after nasal immunization using a synthetic double-stranded RNA (dsRNA), polyriboinosinic-polyribocytidylic acid as adjuvant. The capsular poly-gamma-D-glutamic acid (PGA) from bacillus is immunogenic when conjugated to a carrier protein and dosed intranasally to mice. The nasal immunization with the poly-gamma-D-glutamic acid-carrier protein conjugate in combination with the anthrax protective antigen (PA) protein induces both anti-PGA and anti-PA immune responses in mouse sera and lung mucosal secretions. The anti-PA antibody response is shown to have anthrax lethal toxin neutralization activity. The anti-PGA Abs induced are able to activate complement and kill PGA-producing bacteria. It is feasible to develop a novel dual-action nasal anthrax vaccine); Bacillus anthracis [Sloat 2006]
- medicine (mice immunized with chloroplast-derived anthrax protective antigen survive anthrax lethal toxin challenge); Bacillus anthracis [Koya 2005]
- medicine (neuronal nitric oxide synthase deficiency in mice causes strikingly increased sensitivity to anthrax lethal toxin, while deficiencies in NOS enzymes iNOS and eNOS have no effect on anthrax lethal toxin-mediated mortality. The increased sensitivity of nNOS2/2 mice is independent of macrophage sensitivity to toxin, or cytokine responses, and can be replicated in nNOS-sufficient wild-type mice through pharmacological inhibition of the enzyme with 7-nitroindazole. Anthrax lethal toxin induces architectural changes in heart morphology of nNOS2/2 mice, with rapid appearance of novel inter-fiber spaces but no associated apoptosis of cardiomyocytes. Anthrax lethal toxin-treated wild-type mice have no histopathology observed at the light microscopy level. Electron microscopic analyses reveal striking pathological changes in the hearts of both nNOS2/2 and wild-type mice, varying only in severity and timing. Endothelial andcapillary necrosis and degeneration, inter-myocyte edema, myofilament and mitochondrial degeneration, and altered sarcoplasmic reticulum cisternae are observed in both anthrax lethal toxin-treated wild-type and nNOS2/2 mice. Biomarkers of cardiac injury, myoglobin, cardiac troponin-I, and heart fatty acid binding protein, are elevated in anthrax lethal toxin-treated mice very rapidly and reach concentrations rarely reported in mice. The potent nitric oxide scavenger, 2-(4-carboxyphenyl)-4,5-dihydro-4,4,5,5-tetramethyl-1H-imidazolyl-1-oxy-3-oxide, i.e. carboxy-PTIO, shows some protective effect against anthrax lethal toxin); Bacillus anthracis [Moayeri 2009]
- medicine (seven of eleven acute myeloid leukemia cell lines show cytotoxic responses to anthrax lethal toxin LeTx. Cytotoxicity is mimicked by the specific mitogen-activated protein/extracellular signal-regulated kinase kinase 1/2 inhibitor U0126, indicating involvement of the ERK1/2 branch of the MAPK pathway. The four LeTx-resistant cell lines are sensitive to the phosphatidylinositol 3-kinase inhibitor LY294002. with a lack of additive/synergistic effects when both pathways are inhibited. Phospho-ERK1/2 is only present in LeTx-sensitive cells. LeTx-induced cell death is caspase-independent and nonapoptotic); Bacillus anthracis [Kassab 2013]
- medicine (sublethal doses of Bacillus anthracis lethal toxin inhibit inflammation with lipopolysaccharide and Escherichia coli challenge but have opposite effects on survival); Bacillus anthracis [Cui 2006]
- medicine (the antitumor toxin has potential for use in cancer therapy); Bacillus anthracis [Liu 2008]
- medicine (the use of drugs capable of inhibiting Rho GTPase activity, such as statins, may provide a means to attenuate intoxication during Bacillus anthracis infection); Bacillus anthracis [deCathelineau 2009]
- medicine human medical countermeasures for anthrax; Bacillus anthracis [Baillie 2006]
- molecular biology (Bacillus anthracis represses the immune response, in part by altering chromatin accessibility of IL-8 promoter to NFkappaB in epithelial cells. This epigenetic reprogramming, in addition to previously reported effects of lethal toxin, represents an efficient strategy used by Bacillus anthracis for invading the host); Bacillus anthracis [Raymond 2009]
- molecular biology (anthrax lethal toxin treatment of neutrophils disrupts signaling to downstream MAPK targets in response to TLR stimulation. Following anthrax lethal toxin treatment, ERK family and p38 phosphorylation are nearly completely blocked, but signaling to JNK family members persists in vitro and ex vivo. In contrast to previous reports involving human neutrophils, anthrax lethal toxin treatment of murine neutrophils increases their production of superoxide in response to PMA or TLR stimulation in vitro or ex vivo. Although this enhanced superoxide production correlates with effects due to the lethal toxin-induced blockade of ERK signaling, it requires JNK signaling that remains largely intact despite the activity of anthrax lethal toxin); Bacillus anthracis [Xu 2008]
- molecular biology (celastrol is identified as an inhibitor of lethal toxin-mediated macrophage lysis and suggests an inhibitory mechanism involving inhibition of the proteasome pathway); Bacillus anthracis [Chapelsky 2008]
- molecular biology (it is shown that treatment of RAW 264.7 murine macrophage cells with anthrax lethaltoxin induces autophagy suggesting a protective role as autophagy inhibition using 3-methyladenine results in an accelerated cell death); Bacillus anthracis [Tan 2009]
- molecular biology (lethal toxin triggers the formation of a membrane-associated inflammasome complex in murine macrophages consisting of caspase-1 and Nalp1b, resulting in cleavage of cytosolic caspase-1 substrates and cell death); Bacillus anthracis [Nour 2009]
- molecular biology (microarray analysis is used to investigate the effects of Bacillus anthracis lethal toxin on human neutrophil-like NB-4 cells to identify markers of intoxication. Genes down-regulated after a 2 h lethal toxin exposure include those encoding chemokines and transcription factors. Significant decreases in the mRNA of interleukin-8, CCL20, CCL3 and CCL4 are observed using real-time PCR. The decreases are more pronounced at 4 and 8 h and are lethal toxin-specific. Decreases in chemokine protein levels are evident after 24 h and are sensitive to low concentrations of lethal toxin. Co-incubation with an anti-lethal factor mAb restores levels of interleukin-8 to 100% and 50%, respectively); Bacillus anthracis [Barson 2008]
- molecular biology (primary keratinocytes are resistant to LeTx cytotoxicity, and MEK cleavage does not correlate with LeTx cytotoxicity. LeTx is considered as an anti-inflammatory agent, however it upregulates RANTES); Bacillus anthracis [Kocer 2008]
- molecular biology (proteasome inhibitors block anthrax lethal toxin-mediated caspase-1 activation and can protect against cell death, indicating that the degradation of at least one cellular protein is required for cell death. Proteins can be degraded by the proteasome via the N-end rule. Using amino acid derivatives that act as inhibitors of this pathway, it is shown that the N-end rule is required for anthrax lethal toxin-mediated caspase-1 activation and cell death. The Streptomyces olivoreti peptide bestatin, which inhibits leucine, alanine and arginine aminopeptidases, protects macrophages against anthrax lethal toxin. c-IAP1, a mammalian member of the inhibitor of apoptosis protein (IAP) family is identified, as a novel N-end rule substrate degraded in macrophages treated with anthrax lethal toxin); Bacillus anthracis [Wickliffe 2008b]
- molecular biology (protein expression profile of murine macrophages RAW264.7 treated with LeTx is analyzed using two-dimensional polyacrylamide gel electrophoresis and MALDI-TOF MS. Among the differentially expressed spots, cleaved mitogen-activated protein kinase kinase 1 acting as a negative element in the signal transduction pathway, and glucose-6-phosphate dehydrogenase playing a role in the protection of cells from hyperproduction of active oxygen are up-regulated LeTx-treated macrophages); Bacillus anthracis [Jung 2008]
- molecular biology (results suggest that this toxin delivery system is capable of stimulating protective immune responses where effective immunization requires stimulation of both classes of T cells); Bacillus anthracis [Shaw 2008]
- molecular biology (the cellular damage inflicted by anthrax lethal toxin depends not only on the innate responses but also on the maturation stage of the cell, which modulates the more general caspase-1-independent responses); Bacillus anthracis [Reig 2008]
- molecular biology (the effects of lethal toxin on the transcriptional regulation of the VCAM1 gene, which contains binding sites in its promoter region for NF-kappaB, IFN regulatory factor-1 (IRF-1), Sp1, GATA-2, and AP-1, in primary human endothelial cells is examined. Lethal toxin enhances cytokine-induced activation of NF-kappaB and IRF-1 which are key factors in the lethal toxin-mediated enhancement of TNF-induced VCAM-1 expression. Altering the activity of key transcription factors involved in host response to infection may be a critical mechanism by which lethal toxin contributes to anthrax pathogenesis); Bacillus anthracis [Warfel 2008]
- molecular biology (the in vitro effects of thermal stress on the killing of murine macrophages by anthrax lethal toxin are investigated. Heat shock rapidly halts anthrax lethal toxin-induced cell death without any impact on toxin uptake or mitogen-activated protein kinases cleavage, by a mechanism independent of novel protein synthesis, p38 activation, HSP90 activity or proteasome inhibition. Rather, heat shock prevents the activation of procaspase-1 in anthrax lethal toxin -treated cells, apparently by the sequestration of pro-caspase-1 in a large, inhibitory complex. Heat-shocked cell lysates strongly inhibit the active caspase-1 heterotetramer in vitro, independent of a specific inflammasome platform. Results suggest the presence of a cellular, heat shock-inducible, caspase-1 inhibiting factor); Bacillus anthracis [Levin 2008]
- molecular biology (toxin effects of lethal toxin and edema toxin of Bacillus anthracis in bone marrow dendritic cells stimulated with either LPS or Legionella pneumophila are analysed. Lethal toxin, not ET, is more toxic for cells from BALB/c mice than from C57BL/6 as measured by 7-AAD uptake. Results support the conclusion that lethal toxin and edema toxin are not uniformly suppressive of dendritic cell function but rather modulate function up or down depending on variables such as the function tested, the microbial stimulus used, and the genetic variation in innate immune response mechanisms in the host cell); Bacillus anthracis [Chou 2008]
- synthesis (preparation of semisynthetic protective antigen-binding domain of anthrax lethal factor, LFN, by native chemical ligation of synthetic LFN residues 14-28 thioester with recombinant N29C-LFN residues 29-263 and comparison with two variants containing alterations in residues 14-28 of the N-terminal region. The properties of the variants in blocking ion conductance through the protective antigen pore and translocating across planar phospholipid bilayers in response to a pH gradient are consistent with current concepts of the mechanism of polypeptide translocation through the pore. The semisynthesis platform allows for investigation of the interaction of the pore with its substrates); Bacillus anthracis [Pentelute 2010]

Names used:
- anthrax lethal factor; Bacillus anthracis [Gaddis 2007, Liu 2008, Chang 2006, Schepetkin 2006, Dalkas 2008, Alfano 2008, Guichard 2006, Kuklenyik 2011, Li 2011, Saebel 2011, Dalkas 2010, Little 2011, Liu 2012, Thomas 2011, Bromberg-White 2010, Xie 2011]
- anthrax lethal factor (anthrax lethal factor along with its receptor-binding partner protective antigen forms anthrax lethal toxin); Bacillus anthracis [Xu 2007]
- anthrax lethal factor (anthrax lethal factor is part of the bipartite anthrax lethal toxin); Bacillus anthracis [Muehlbauer 2007]
- anthrax lethal factor protease; Bacillus anthracis [Kuzmic 2006]
- anthrax lethal toxin; Bacillus anthracis [Karginov 2007, Barson 2008, Tan 2009, Jung 2008, Reig 2008, Wickliffe 2008b, Levin 2008, Omland 2008, Chou 2008, Shaw 2008, Nour 2009, deCathelineau 2009, Kocer 2008, Xu 2008, Warfel 2008, Alfano 2009, Chapelsky 2008, Raymond 2009, Thomas 2011, Zhang 2015, Ouyang 2017]
- anthrax lethal toxin (LT); Bacillus anthracis [Raymond 2009]
- anthrax lethal toxin (protective antigen plus lethal factor makes lethal toxin); Bacillus anthracis [Krantz 2016]
- anthrax lethal toxin (the pathological actions of anthrax toxin require the activities of its edema factor and lethal factor enzyme components which gain intracellular access via its receptor-binding component, protective antigen); Bacillus anthracis [Xie 2011]
- anthrax LF; Bacillus anthracis [Xie 2011]
- anthrax toxin lethal factor; Bacillus anthracis [Maize 2015]
- Bacillus anthracis lethal toxin; Bacillus anthracis [Cui 2006]
- lethal factor; Bacillus anthracis [During 2007, Juris 2007, Fink 2008, Gaddis 2008, Vuyisich 2012, Guichard 2010, Rivera 2010]
- lethal factor (lethal factor combines with protective antigen to form antrax lethal toxin); Bacillus anthracis [Wickliffe 2008a]
- lethal factor (lethal toxin is secreted by Bacillus anthracis as a bipartite toxin consisting of protective antigen (PA) and lethal factor (LF)); Bacillus anthracis [Shaw 2008]
- lethal factor (part of LeTx); Bacillus anthracis [Bolcome 2008]
- lethal factor of anthrax toxin (the C-terminal region carries out the metalloprotease activity, while the N-terminal domain (residues 1-288) is responsible for protective antigen binding); Bacillus anthracis [Chvyrkova 2007]
- lethal toxin; Bacillus anthracis [Chou 2008, Vuyisich 2012, Bromberg-White 2010]
- LeTx; Bacillus anthracis, Bacillus subtilis [Cui 2006, Boyden 2006, Karginov 2007, Gaddis 2007, Bolcome 2008, Jung 2008, Kocer 2008, Chapelsky 2008, Thomas 2011, Bromberg-White 2010, Xie 2011, Kassab 2013, Zhang 2015]
- LeTx (lethal toxin is composed of lethal factor and the protective antigen); Bacillus anthracis [Liu 2012]
- LeTx (protective antigen from Bacillus anthracis binds to cellular receptors, combines with lethal factor forming lethal toxin LeTx, and facilitates the translocation of lethal factor into the cytosol); Bacillus anthracis [Little 2011]
- LTx; Bacillus anthracis [Barson 2008]

References:
[Koya 2005] Koya, V.; Moayeri, M.; Leppla, S.H.; Daniell, H. Plant-based vaccine: mice immunized with chloroplast-derived anthrax protective antigen survive anthrax lethal toxin challenge (2005), Infect. Immun., 73, 8266-8274.
[Xu 2007] Xu, L.; Frucht, D.M. Bacillus anthracis: A multi-faceted role for anthrax lethal toxin in thwarting host immune defenses (2007), Int. J. Biochem. Cell Biol., 39, 20-24.
[Baillie 2006] Baillie, L.W.J. Past, imminent and future human medical countermeasures for anthrax (2006), J. Appl. Microbiol., 101, 594-606.
[Cui 2006] Cui, X.; Li, Y.; Li, X.; Haley, M.; Moayeri, M.; Fitz, Y.; Leppla, S.H.; Eichacker, P.Q. Sublethal doses of Bacillus anthracis lethal toxin inhibit inflammation with lipopolysaccharide and Escherichia coli challenge but have opposite effects on survival (2006), J. Infect. Dis., 193, 829-840.
[Boyden 2006] Boyden, E.D.; Dietrich, W.F. Nalp1b controls mouse macrophage susceptibility to anthrax lethal toxin (2006), Nat. Genet., 38, 240-244.
[Sloat 2006] Sloat, B.R.; Cui, Z. Nasal immunozation with a dual antigen anthrax vaccine induced strong mucosal and systemic immune responses against toxins and bacilli (2006), Vaccine, 24, 6405-6413.
[Chvyrkova 2007] Chvyrkova, I.; Zhang, X.C.; Terzyan, S. Lethal factor of anthrax toxin binds monomeric form of protective antigen (2007), Biochem. Biophys. Res. Commun., 360, 690-695.
[Karginov 2007] Karginov, V.A.; Nestorovich, E.M.; Schmidtmann, F.; Robinson, T.M.; Yohannes, A.; Fahmi, N.E.; Bezrukov, S.M.; Hecht, S.M. Inhibition of S. aureus alpha-hemolysin and B. anthracis lethal toxin by beta-cyclodextrin derivatives (2007), Bioorg. Med. Chem., 15, 5424-5431.
[Gaddis 2007] Gaddis, B.D.; Avramova, L.V.; Chmielewski, J. Inhibitors of anthrax lethal factor (2007), Bioorg. Med. Chem. Lett., 17, 4575-4578.
[Muehlbauer 2007] Muehlbauer, S.M.; Evering, T.H.; Bonuccelli, G.; Squires, R.C.; Ashton, A.W.; Porcelli, S.A.; Lisanti, M.P.; Brojatsch, J. Anthrax lethal toxin kills macrophages in a strain-specific manner by apoptosis or caspase-1-mediated necrosis (2007), Cell Cycle, 6, 758-766.
[Wickliffe 2008a] Wickliffe, K.E.; Leppla, S.H.; Moayeri, M. Anthrax lethal toxin-induced inflammasome formation and caspase-1 activation are late events dependent on ion fluxes and the proteasome (2008), Cell. Microbiol., 10, 332-343.
[During 2007] During, R.L.; Gibson, B.G.; Li, W.; Bishai, E.A.; Sidhu, G.S.; Landry, J.; Southwick, F.S. Anthrax lethal toxin paralyzes actin-based motility by blocking Hsp27 phosphorylation (2007), EMBO J., 26, 2240-2250.
[Kuzmic 2006] Kuzmic, P.; Cregar, L.; Millis, S.Z.; Goldman, M. Mixed-type noncompetitive inhibition of anthrax lethal factor protease by aminoglycosides (2006), FEBS J., 273, 3054-3062.
[Juris 2007] Juris, S.J.; Melnyk, R.A.; Bolcome, R.E.; Chan, J.; Collier, R.J. Cross-linked forms of the isolated N-terminal domain of the lethal factor are potent inhibitors of anthrax toxin (2007), Infect. Immun., 75, 5052-5058.
[Liu 2008] Liu, S.; Wang, H.; Currie, B.M.; Molinolo, A.; Leung, H.J.; Moayeri, M.; Basile, J.R.; Alfano, R.W.; Gutkind, J.S.; Frankel, A.E.; Bugge, T.H.; Leppla, S.H. Matrix metalloproteinase-activated anthrax lethal toxin demonstrates high potency in targeting tumor vasculature (2008), J. Biol. Chem., 283, 529-540.
[Chang 2006] Chang, H.H.; Tsai, M.F.; Chung, C.P.; Chen, P.K.; Hu, H.I.; Kau, J.H.; Huang, H.H.; Lin, H.C.; Sun, D.S. Single-step purification of recombinant anthrax lethal factor from periplasm of Escherichia coli (2006), J. Biotechnol., 126, 277-285.
[Schepetkin 2006] Schepetkin, I.A.; Khlebnikov, A.I.; Kirpotina, L.N.; Quinn, M.T. Novel small-molecule inhibitors of anthrax lethal factor identified by high-throughput screening (2006), J. Med. Chem., 49, 5232-5244.
[Dalkas 2008] Dalkas, G.A.; Papakyriakou, A.; Vlamis-Gardikas, A.; Spyroulias, G.A. Low molecular weight inhibitors of the protease anthrax lethal factor (2008), Mini Rev. Med. Chem., 8, 290-306.
[Alfano 2008] Alfano, R.W.; Leppla, S.H.; Liu, S.; Bugge, T.H.; Herlyn, M.; Smalley, K.S.; Bromberg-White, J.L.; Duesbery, N.S.; Frankel, A.E. Cytotoxicity of the matrix metalloproteinase-activated anthrax lethal toxin is dependent on gelatinase expression and B-RAF status in human melanoma cells (2008), Mol. Cancer Ther., 7, 1218-1226.
[Guichard 2006] Guichard, A.; Park, J.M.; Cruz-Moreno, B.; Karin, M.; Bier, E. Anthrax lethal factor and edema factor act on conserved targets in Drosophila (2006), Proc. Natl. Acad. Sci. USA, 103, 3244-3249.
[Bolcome 2008] Bolcome, R.E.; Sullivan, S.E.; Zeller, R.; Barker, A.P.; Collier, R.J.; Chan, J. Anthrax lethal toxin induces cell death-independent permeability in zebrafish vasculature (2008), Proc. Natl. Acad. Sci. USA, 105, 2439-2444.
[Fink 2008] Fink, S.L.; Bergsbaken, T.; Cookson, B.T. Anthrax lethal toxin and Salmonella elicit the common cell death pathway of caspase-1-dependent pyroptosis via distinct mechanisms (2008), Proc. Natl. Acad. Sci. USA, 105, 4312-4317.
[Barson 2008] Barson, H.V.; Mollenkopf, H.; Kaufmann, S.H.; Rijpkema, S. Anthrax lethal toxin suppresses chemokine production in human neutrophil NB-4 cells (2008), Biochem. Biophys. Res. Commun., 374, 288-293.
[Tan 2009] Tan, Y.K.; Kusuma, C.M.; St John, L.J.; Vu, H.A.; Alibek, K.; Wu, A. Induction of autophagy by anthrax lethal toxin (2009), Biochem. Biophys. Res. Commun., 379, 293-297.
[Jung 2008] Jung, K.H.; Seo, G.M.; Yoon, J.W.; Park, K.S.; Kim, J.C.; Kim, S.J.; Oh, K.G.; Lee, J.H.; Chai, Y.G. Protein expression pattern of murine macrophages treated with anthrax lethal toxin (2008), Biochim. Biophys. Acta, 1784, 1501-1506.
[Gaddis 2008] Gaddis, B.D.; Rubert Perez, C.M.; Chmielewski, J. Inhibitors of anthrax lethal factor based upon N-oleoyldopamine (2008), Bioorg. Med. Chem. Lett., 18, 2467-2470.
[Reig 2008] Reig, N.; Jiang, A.; Couture, R.; Sutterwala, F.S.; Ogura, Y.; Flavell, R.A.; Mellman, I.; van der Goot, F.G. Maturation modulates caspase-1-independent responses of dendritic cells to Anthrax lethal toxin (2008), Cell. Microbiol., 10, 1190-1207.
[Wickliffe 2008b] Wickliffe, K.E.; Leppla, S.H.; Moayeri, M. Killing of macrophages by anthrax lethal toxin: involvement of the N-end rule pathway (2008), Cell. Microbiol., 10, 1352-1362.
[Levin 2008] Levin, T.C.; Wickliffe, K.E.; Leppla, S.H.; Moayeri, M. Heat shock inhibits caspase-1 activity while also preventing its inflammasome-mediated activation by anthrax lethal toxin (2008), Cell. Microbiol., 10, 2434-2446.
[Omland 2008] Omland, K.S.; Brys, A.; Lansky, D.; Clement, K.; Lynn, F.; Lynn, F. Interlaboratory comparison of results of an anthrax lethal toxin neutralization assay for assessment of functional antibodies in multiple species (2008), Clin. Vaccine Immunol., 15, 946-953.
[Chou 2008] Chou, P.J.; Newton, C.A.; Perkins, I.; Friedman, H.; Klein, T.W. Suppression of dendritic cell activation by anthrax lethal toxin and edema toxin depends on multiple factors including cell source, stimulus used, and function tested (2008), DNA Cell Biol., 27, 637-648.
[Shaw 2008] Shaw, C.A.; Starnbach, M.N. Both CD4+ and CD8+ T cells respond to antigens fused to anthrax lethal toxin (2008), Infect. Immun., 76, 2603-2611.
[Nour 2009] Nour, A.M.; Yeung, Y.G.; Santambrogio, L.; Boyden, E.D.; Stanley, E.R.; Brojatsch, J. Anthrax lethal toxin triggers the formation of a membrane-associated inflammasome complex in murine macrophages (2009), Infect. Immun., 77, 1262-1271.
[deCathelineau 2009] deCathelineau, A.M.; Bokoch, G.M. Inactivation of rho GTPases by statins attenuates anthrax lethal toxin activity (2009), Infect. Immun., 77, 348-359.
[Kocer 2008] Kocer, S.S.; Matic, M.; Ingrassia, M.; Walker, S.G.; Roemer, E.; Licul, G.; Simon, S.R. Effects of anthrax lethal toxin on human primary keratinocytes (2008), J. Appl. Microbiol., 105, 1756-1767.
[Xu 2008] Xu, L.; Fang, H.; Frucht, D.M. Anthrax lethal toxin increases superoxide production in murine neutrophils via differential effects on MAPK signaling pathways (2008), J. Immunol., 180, 4139-4147.
[Warfel 2008] Warfel, J.M.; DAgnillo, F. Anthrax lethal toxin enhances TNF-induced endothelial VCAM-1 expression via an IFN regulatory factor-1-dependent mechanism (2008), J. Immunol., 180, 7516-7524.
[Alfano 2009] Alfano, R.W.; Leppla, S.H.; Liu, S.; Bugge, T.H.; Meininger, C.J.; Lairmore, T.C.; Mulne, A.F.; Davis, S.H.; Duesbery, N.S.; Frankel, A.E. Matrix metalloproteinase-activated anthrax lethal toxin inhibits endothelial invasion and neovasculature formation during in vitro morphogenesis (2009), Mol. Cancer Res., 7, 452-461.
[Chapelsky 2008] Chapelsky, S.; Batty, S.; Frost, M.; Mogridge, J. Inhibition of anthrax lethal toxin-induced cytolysis of RAW264.7 cells by celastrol (2008), PLoS ONE, 3, e1421.
[Raymond 2009] Raymond, B.; Batsche, E.; Boutillon, F.; Wu, Y.Z.; Leduc, D.; Balloy, V.; Raoust, E.; Muchardt, C.; Goossens, P.L.; Touqui, L. Anthrax lethal toxin impairs IL-8 expression in epithelial cells through inhibition of histone H3 modification (2009), PLoS Pathog., 5, e1000359.
[Pentelute 2010] Pentelute, B.L.; Barker, A.P.; Janowiak, B.E.; Kent, S.B.; Collier, R.J. A semisynthesis platform for investigating structure-function relationships in the N-terminal domain of the anthrax Lethal Factor (2010), ACS Chem. Biol., 5, 359-364.
[Hu 2009] Hu, H.; Leppla, S.H. Anthrax toxin uptake by primary immune cells as determined with a lethal factor-beta-lactamase fusion protein (2009), PLoS ONE, 4, e7946.
[Moayeri 2009] Moayeri, M.; Crown, D.; Dorward, D.W.; Gardner, D.; Ward, J.M.; Li, Y.; Cui, X.; Eichacker, P.; Leppla, S.H. The heart is an early target of anthrax lethal toxin in mice: a protective role for neuronal nitric oxide synthase (nNOS) (2009), PLoS Pathog., 5, e1000456.
[Kuklenyik 2011] Kuklenyik, Z.; Boyer, A.E.; Lins, R.; Quinn, C.P.; Gallegos-Candela, M.; Woolfitt, A.; Pirkle, J.L.; Barr, J.R. Comparison of MALDI-TOF-MS and HPLC-ESI-MS/MS for endopeptidase activity-based quantification of anthrax lethal factor in serum (2011), Anal. Chem., 83, 1760-1765.
[Li 2011] Li, F.; Terzyan, S.; Tang, J. Subsite specificity of anthrax lethal factor and its implications for inhibitor development (2011), Biochem. Biophys. Res. Commun., 407, 400-405.
[Saebel 2011] Saebel, C.E.; Carbone, R.; Dabous, J.R.; Lo, S.Y.; Siemann, S. Preparation and characterization of cobalt-substituted anthrax lethal factor (2011), Biochem. Biophys. Res. Commun., 416, 106-110.
[Dalkas 2010] Dalkas, G.A.; Chasapis, C.T.; Gkazonis, P.V.; Bentrop, D.; Spyroulias, G.A. Conformational dynamics of the anthrax lethal factor catalytic center (2010), Biochemistry, 49, 10767-10769.
[Little 2011] Little, S.F.; Webster, W.M.; Fisher, D.E. Monoclonal antibodies directed against protective antigen of Bacillus anthracis enhance lethal toxin activity in vivo (2011), FEMS Immunol. Med. Microbiol., 62, 11-22.
[Liu 2012] Liu, T.; Milia, E.; Warburton, R.R.; Hill, N.S.; Gaestel, M.; Kayyali, U.S. Anthrax lethal toxin disrupts the endothelial permeability barrier through blocking p38 signaling (2012), J. Cell. Physiol., 227, 1438-1445.
[Thomas 2011] Thomas, J.; Epshtein, Y.; Chopra, A.; Ordog, B.; Ghassemi, M.; Christman, J.W.; Nattel, S.; Cook, J.L.; Levitan, I. Anthrax lethal factor activates K+ channels to induce IL-1beta secretion in macrophages (2011), J. Immunol., 186, 5236-5243.
[Vuyisich 2012] Vuyisich, M.; Sanders, C.; Graves, S. Binding and cell intoxication studies of anthrax lethal toxin (2012), Mol. Biol. Rep., 2012, 1-7.
[Guichard 2010] Guichard, A.; McGillivray, S.; Cruz-Moreno, B.; Van Sorge, N.; Nizet, V.; Bier, E. Anthrax toxins cooperatively inhibit endocytic recycling by the Rab11/Sec15 exocyst (2010), Nature, 467, 854-858.
[Rivera 2010] Rivera, J.; Cordero, R.; Nakouzi, A.; Frases, S.; Nicola, A.; Casadevall, A. Bacillus anthracis produces membrane-derived vesicles containing biologically active toxins (2010), Proc. Natl. Acad. Sci. USA, 107, 19002-19007.
[Bromberg-White 2010] Bromberg-White, J.; Lee, C.S.; Duesbery, N. Consequences and utility of the zinc-dependent metalloprotease activity of anthrax lethal toxin (2010), Toxins, 2, 1038-1053.
[Xie 2011] Xie, T.; Auth, R.D.; Frucht, D.M. The effects of anthrax lethal toxin on host barrier function (2011), Toxins, 3, 591-607.
[Moayeri 2013] Moayeri, M.; Crown, D.; Jiao, G.; Kim, S.; Johnson, A.; Leysath, C.; Leppla, S. Small-molecule inhibitors of lethal factor protease activity protect against anthrax infection (2013), Antimicrob. Agents Chemother., 57, 4139-4145.
[Sun 2012] Sun, C.; Fang, H.; Xie, T.; Auth, R.; Patel, N.; Murray, P.; Snoy, P.; Frucht, D. Anthrax lethal toxin disrupts intestinal barrier function and causes systemic infections with enteric bacteria (2012), PLoS ONE, 7, e33583.
[Kassab 2013] Kassab, E.; Darwish, M.; Timsah, Z.; Liu, S.; Leppla, S.; Frankel, A.; Abi-Habib, R. Cytotoxicity of anthrax lethal toxin to human acute myeloid leukemia cells is nonapoptotic and dependent on extracellular signal-regulated kinase 1/2 activity (2013), Transl. Oncol., 6, 25-32.
[Maize 2015] Maize, K.M.; Kurbanov, E.K.; Johnson, R.L.; Amin, E.A.; Finzel, B.C. Ligand-induced expansion of the S1 site in the anthrax toxin lethal factor (2015), FEBS Lett., 589, 3836-3841 .
[Zhang 2015] Zhang, W.W.; Wang, X.; Xie, P.; Yuan, S.T.; Liu, Q.H. Anthrax lethal toxin suppresses high glucose induced VEGF over secretion through a post-translational mechanism (2015), Int. J. Ophthalmol., 8, 453-458 .
[Ouyang 2017] Ouyang, W.; Guo, P.; Fang, H.; Frucht, D.M. Anthrax lethal toxin rapidly reduces c-Jun levels by inhibiting c-Jun gene transcription and promoting c-Jun protein degradation (2017), J. Biol. Chem., 292, 17919-17927 .
[Krantz 2016] Krantz, B. Anthrax lethal toxin co-complexes are stabilized by contacts between adjacent lethal factors (2016), J. Gen. Physiol., 148, 1966-1970 .